Inorganic Ion Transport and Metabolism in Escherichia coli O157:H7 str. TW14359
Subsystem of iECSP_1301, a genome-scale metabolic model of Escherichia coli O157:H7 str. TW14359. It holds 117 reactions and 72 genes.

- Silver [cytosol] + H+ [extracellular space] → Silver [extracellular space] + H+ [cytosol]. Silver transport out via proton antiport, encoded by cusC and cusF and cusB and cusA.
- 2 Aerobactin + FADH2 → 2 Aerobactin minus Fe3 + FAD + 2 Fe2+ + 2 H+ in the cytosol. Aerobactin reductase, no gene assigned.
- Aerobactin minus Fe3 [cytosol] + H+ [periplasm] → Aerobactin minus Fe3 [periplasm] + H+ [cytosol]. Aerobactin secretion (to periplasm), no gene assigned.
- Fe2+ [cytosol] + H+ [periplasm] → Fe2+ [periplasm] + H+ [cytosol]. Iron (Fe+2) transport out via proton antiport (periplasm), encoded by fieF.
- ATP [cytosol] + Fe2+ [periplasm] + H2O [cytosol] → ADP [cytosol] + Fe2+ [cytosol] + H+ [cytosol] + Phosphate [cytosol]. Iron (II) transport via ABC system (periplasm), encoded by feoB.
- Fe2+ [periplasm] + H+ [periplasm] → Fe2+ [cytosol] + H+ [cytosol]. Iron (II) transport in via proton symport (periplasm), encoded by mntH.
- Fe2+ [periplasm] → Fe2+ [cytosol]. Iron (+2) transport in via permease (no H+), encoded by zupT.
- 4 Fe2+ + 4 H+ + O2 → 4 Iron (Fe3+) + 2 H2O in the periplasm. Ferroxidase (EC 1.16.3.1), encoded by cueO.
- ATP [cytosol] + Iron (Fe3+) [periplasm] + H2O [cytosol] → ADP [cytosol] + Iron (Fe3+) [cytosol] + H+ [cytosol] + Phosphate [cytosol]. Iron (III) transport via ABC system (periplasm to cytoplasm) (EC 3.6.3.30), no gene assigned.
- 2 Aerobactin + Reduced FMN → 2 Aerobactin minus Fe3 + 2 Fe2+ + FMN + 2 H+ in the cytosol. Aerobactin reductase, no gene assigned.
- 2 Aerobactin + Reduced riboflavin → 2 Aerobactin minus Fe3 + 2 Fe2+ + 2 H+ + Riboflavin in the cytosol. Aerobactin reductase, no gene assigned.
- Aerobactin minus Fe3 + Iron (Fe3+) → Aerobactin in the extracellular space. Aerobactin Fe-loading reaction (spontaneous), spontaneous (no gene).
- Calcium [cytosol] + H+ [periplasm] → Calcium [periplasm] + H+ [cytosol]. Calcium (Ca+2) transport out via proton antiport (periplasm), encoded by chaA.
- Calcium [cytosol] + Sodium [periplasm] ⇌ Calcium [periplasm] + Sodium [cytosol]. Calcium / sodium antiporter (1:1), encoded by yrbG.
- 2 Coprogen + FADH2 → 2 Coprogen unloaded (no Fe(III)) + FAD + 2 Fe2+ + 2 H+ in the cytosol. Coprogen(Fe(III)) reductase, no gene assigned.
- Coprogen unloaded (no Fe(III)) [cytosol] + H+ [periplasm] → Coprogen unloaded (no Fe(III)) [periplasm] + H+ [cytosol]. Coprogen unloaded secretion, no gene assigned.
- Coprogen unloaded (no Fe(III)) [periplasm] + H+ [periplasm] → Coprogen unloaded (no Fe(III)) [extracellular space] + H+ [cytosol]. Coprogen unloaded secretion (extracellular), no gene assigned.
- Coprogen unloaded (no Fe(III)) + Iron (Fe3+) → Coprogen in the extracellular space. Coprogen Fe-loading reaction (spontaneaous), spontaneous (no gene).
- 2 Coprogen + Reduced FMN → 2 Coprogen unloaded (no Fe(III)) + 2 Fe2+ + FMN + 2 H+ in the cytosol. Coprogen(Fe(III)) reductase, no gene assigned.
- 2 Coprogen + Reduced riboflavin → 2 Coprogen unloaded (no Fe(III)) + 2 Fe2+ + 2 H+ + Riboflavin in the cytosol. Coprogen(Fe(III)) reductase, no gene assigned.
- 2 Chloride [periplasm] + H+ [cytosol] → 2 Chloride [cytosol] + H+ [periplasm]. Chloride transport out via proton antiport (2:1) (periplasm), encoded by clcA or clcB.
- ATP [cytosol] + Cu+ [cytosol] + H2O [cytosol] → ADP [cytosol] + Cu+ [periplasm] + H+ [cytosol] + Phosphate [cytosol]. Copper (Cu +1) ABC transporter (periplasm) (EC 3.6.3.54), encoded by copA.
- 4 Cu+ + 4 H+ + O2 → 4 Copper + 2 H2O in the periplasm. Cuprous Oxidase (Cu+1) (EC 1.16.3), encoded by cueO.
- Copper [periplasm] → Copper [cytosol]. Copper transport in via permease (no H+), encoded by zupT.
- ATP [cytosol] + Copper [cytosol] + H2O [cytosol] → ADP [cytosol] + Copper [periplasm] + H+ [cytosol] + Phosphate [cytosol]. Copper (Cu+2) ABC transporter (periplasm) (EC 3.6.3.4), encoded by zntA.
- Hydrogen cyanide + Thiosulfate → H+ + Sulfite + Thiocyanate in the periplasm. Cyanide sulfurtransferase (periplasmic) (EC 2.8.1.1), encoded by pspE.
- Reduced FMN + Isethionic acid + O2 → FMN + Glycolaldehyde + H2O + H+ + Sulfite in the cytosol. FMNH2-dependent monooxygenase (EC 1.14.14.5), encoded by ssuD.
- Reduced FMN + Methanesulfonate + O2 → Formaldehyde + FMN + H2O + H+ + Sulfite in the cytosol. FMNH2-dependent monooxygenase (methanesulfonate) (EC 1.14.14.34, 1.14.14.5), encoded by ssuD.
- Ethanesulfonate + Reduced FMN + O2 → Acetaldehyde + FMN + H2O + H+ + Sulfite in the cytosol. FMNH2-dependent monooxygenase (ethanesulfonate), encoded by ssuD.
- Butanesulfonate + Reduced FMN + O2 → Butanal + FMN + H2O + H+ + Sulfite in the cytosol. FMNH2-dependent monooxygenase (butanesulfonate) (EC 1.14.14.5), encoded by ssuD.
- Reduced FMN + O2 + Sulfoacetate → FMN + Glyoxylate + H2O + H+ + Sulfite in the cytosol. FMNH2-dependent monooxygenase (sulfoacetate), encoded by ssuD.
- ATP [cytosol] + Ferric 2,3-dihydroxybenzoylserine [periplasm] + H2O [cytosol] → ADP [cytosol] + Ferric 2,3-dihydroxybenzoylserine [cytosol] + H+ [cytosol] + Phosphate [cytosol]. Ferric 2,3-dihydroxybenzoylserine transport via ABC system (periplasm), encoded by fepB and fepC and fepD and fepG.
- Ferric 2,3-dihydroxybenzoylserine → 2,3-dihydroxybenzoylserine + Iron (Fe3+) in the cytosol. Release of Fe(III) from ferric 2,3-dihydroxybenzoylserine, no gene assigned.
- ATP [cytosol] + Fe(III)hydroxamate [periplasm] + H2O [cytosol] → ADP [cytosol] + Fe(III)hydroxamate [cytosol] + H+ [cytosol] + Phosphate [cytosol]. Ferric-dicitrate transport via ABC system (periplasm), encoded by fhuB and fhuC and fhuD.
- FADH2 + 2 Fe(III)hydroxamate → FAD + 2 Fe2+ + 2 Fe(III)hydoxamate, unloaded + 2 H+ in the cytosol. Fe(III)hydroxamate reductase, no gene assigned.
- Fe(III)hydoxamate, unloaded [cytosol] + H+ [periplasm] → Fe(III)hydoxamate, unloaded [periplasm] + H+ [cytosol]. Fe(III)hydroxamate unloaded secretion, no gene assigned.
- Fe(III)hydoxamate, unloaded [periplasm] + H+ [periplasm] → Fe(III)hydoxamate, unloaded [extracellular space] + H+ [cytosol]. Fe(III)hydroxamate unloaded secretion (extracellular), no gene assigned.
- Iron (Fe3+) + Fe(III)hydoxamate, unloaded → Fe(III)hydroxamate in the extracellular space. Fe(III) hydroxamate Fe-loading reaction (spontaneaous), spontaneous (no gene).
- 2 Fe(III)hydroxamate + Reduced FMN → 2 Fe2+ + 2 Fe(III)hydoxamate, unloaded + FMN + 2 H+ in the cytosol. Fe(III)hydroxamate reductase, no gene assigned.
- 2 Fe(III)hydroxamate + Reduced riboflavin → 2 Fe2+ + 2 Fe(III)hydoxamate, unloaded + 2 H+ + Riboflavin in the cytosol. Fe(III)hydroxamate reductase, no gene assigned.
- ATP [cytosol] + Ferrichrome [periplasm] + H2O [cytosol] → ADP [cytosol] + Ferrichrome [cytosol] + H+ [cytosol] + Phosphate [cytosol]. Ferrichrome transport via ABC system (periplasm) (EC 3.6.3.34), encoded by fhuB and fhuC and fhuD.
- FADH2 + 2 Ferrichrome → FAD + 2 Fe2+ + 2 Ferrichrome minus Fe(III) + 2 H+ in the cytosol. Ferrichrome reductase, no gene assigned.
- Ferrichrome minus Fe(III) [cytosol] + H+ [periplasm] → Ferrichrome minus Fe(III) [periplasm] + H+ [cytosol]. Ferrichrome (minus Fe) secretion (to periplasm), no gene assigned.
- Ferrichrome minus Fe(III) [periplasm] + H+ [periplasm] → Ferrichrome minus Fe(III) [extracellular space] + H+ [cytosol]. Ferrichrome (minus Fe) secretion (to extracellular), no gene assigned.
- Iron (Fe3+) + Ferrichrome minus Fe(III) → Ferrichrome in the extracellular space. Ferrichrome Fe(III)-loading reaction (spontaneous), spontaneous (no gene).
- 2 Ferrichrome + Reduced FMN → 2 Fe2+ + 2 Ferrichrome minus Fe(III) + FMN + 2 H+ in the cytosol. Ferrichrome reductase, no gene assigned.
- 2 Ferrichrome + Reduced riboflavin → 2 Fe2+ + 2 Ferrichrome minus Fe(III) + 2 H+ + Riboflavin in the cytosol. Ferrichrome reductase, no gene assigned.
- ATP [cytosol] + Fe-enterobactin [periplasm] + H2O [cytosol] → ADP [cytosol] + Fe-enterobactin [cytosol] + H+ [cytosol] + Phosphate [cytosol]. Fe-enterobactin transport via ABC system (periplasm) (EC 3.6.3.34), encoded by fepB and fepC and fepD and fepG.
- Fe-enterobactin + 3 H2O → 3 2,3-dihydroxybenzoylserine + Iron (Fe3+) + 3 H+ in the cytosol. Enterochelin Esterase (Fe containing), encoded by fes.
- FADH2 + 2 Fe-enterobactin → 2 Enterochelin + FAD + 2 Fe2+ + 2 H+ in the cytosol. Fe-enterobactin reduction (Fe(III)-unloading), no gene assigned.
- Enterochelin + 3 H2O → 3 2,3-dihydroxybenzoylserine + 3 H+ in the cytosol. Enterochelin Esterase (EC 3.1.1), encoded by fes.
- Enterochelin + UDPglucose → Enterobactin monoglycosylated + H+ + UDP in the cytosol. Glycosyl transferase, encoded by ECSP_1295.
- Enterobactin monoglycosylated + UDPglucose → H+ + Salmochelin-S4 + UDP in the cytosol. Glycosyl transferase, encoded by ECSP_1295.
- Enterochelin + H2O → 2-3-dihydroxybenzoylserine trimer in the cytosol. Enterobactin hydrolase, encoded by fes.
- 2 Fe-enterobactin + Reduced FMN → 2 Enterochelin + 2 Fe2+ + FMN + 2 H+ in the cytosol. Fe-enterobactin reduction (Fe(III)-unloading), no gene assigned.
- 2 Fe-enterobactin + Reduced riboflavin → 2 Enterochelin + 2 Fe2+ + 2 H+ + Riboflavin in the cytosol. Fe-enterobactin reduction (Fe(III)-unloading), no gene assigned.
- Enterochelin [periplasm] + H+ [periplasm] → Enterochelin [extracellular space] + H+ [cytosol]. Enterochelin transport (secretion periplasm), encoded by tolC.
- Enterochelin + Iron (Fe3+) → Fe-enterobactin in the extracellular space. Enterobactin Fe(III) binding (spontaneous), spontaneous (no gene).
- ATP [cytosol] + Generic ferrioxamine-Fe-III [periplasm] + H2O [cytosol] → ADP [cytosol] + Generic ferrioxamine-Fe-III [cytosol] + H+ [cytosol] + Phosphate [cytosol]. Ferroxamine transport via ABC system (periplasm), encoded by fhuB and fhuC and fhuD.
- FADH2 + 2 Generic ferrioxamine-Fe-III → FAD + 2 Fe2+ + 2 Ferroxamine minus Fe(3) + 2 H+ in the cytosol. Ferroxamine reductase, encoded by fhuF.
- Ferroxamine minus Fe(3) [cytosol] + H+ [periplasm] → Ferroxamine minus Fe(3) [periplasm] + H+ [cytosol]. Ferroxamine (minus Fe3) secretion (to periplasm), no gene assigned.
- Ferroxamine minus Fe(3) [periplasm] + H+ [periplasm] → Ferroxamine minus Fe(3) [extracellular space] + H+ [cytosol]. Ferroxamine (minus Fe3) secretion (to extracellular), no gene assigned.
- Iron (Fe3+) + Ferroxamine minus Fe(3) → Generic ferrioxamine-Fe-III in the extracellular space. Ferroxamine Fe3-loading reaction (spontaneous), spontaneous (no gene).
- 2 Generic ferrioxamine-Fe-III + Reduced FMN → 2 Fe2+ + 2 Ferroxamine minus Fe(3) + FMN + 2 H+ in the cytosol. Ferroxamine reductase, encoded by fhuF.
- 2 Generic ferrioxamine-Fe-III + Reduced riboflavin → 2 Fe2+ + 2 Ferroxamine minus Fe(3) + 2 H+ + Riboflavin in the cytosol. Ferroxamine reductase, encoded by fhuF.
- ATP [cytosol] + H2O [cytosol] + Mercury charged 2 [cytosol] → ADP [cytosol] + H+ [cytosol] + Mercury charged 2 [periplasm] + Phosphate [cytosol]. Mercury (Hg+2) ABC transporter (periplasm), encoded by zntA.
- H+ [periplasm] + Mercury charged 2 [cytosol] → H+ [cytosol] + Mercury charged 2 [periplasm]. Mercury (Hg+2) transport out via proton antiport (periplasm), encoded by fieF.
- Hydrogen sulfide + 2 O2 → 2 H+ + Sulfate in the cytosol. Hydrogen sulfide oxidation, no gene assigned.
- 2 H+ [cytosol] + Magnesium [periplasm] ⇌ 2 H+ [periplasm] + Magnesium [cytosol]. Magnesium (Mg+2) transport in/out via proton antiport (periplasm), no gene assigned.
- Magnesium [periplasm] → Magnesium [cytosol]. Magnesium (+2) transport in via diffusion, encoded by corA.
- ATP [cytosol] + H2O [cytosol] + Magnesium [periplasm] → ADP [cytosol] + H+ [cytosol] + Magnesium [cytosol] + Phosphate [cytosol]. Magnesium (Mg+2) ABC transporter (ubtake, periplasm) (EC 3.6.3.2), encoded by mgtA.
- Nitrous oxide [periplasm] ⇌ Nitrous oxide [cytosol]. Nitrious oxide transport (diffusion), spontaneous (no gene).
- 3 H+ [periplasm] + 2 Sodium [cytosol] → 3 H+ [cytosol] + 2 Sodium [periplasm]. Sodium proton antiporter (H:NA is 1.5) (periplasm), encoded by nhaB.
- ATP [cytosol] + H2O [cytosol] + Molybdate [periplasm] → ADP [cytosol] + H+ [cytosol] + Molybdate [cytosol] + Phosphate [cytosol]. Molybdate transport via ABC system (periplasm) (EC 3.6.3.29), encoded by (modA and modB and modC) or (cysA and cysU and cysW and sbp) or (cysA and cysP and cysU and cysW).
- 2 H+ [periplasm] + Sodium [cytosol] → 2 H+ [cytosol] + Sodium [periplasm]. Sodium proton antiporter (H:NA is 2) (periplasm), encoded by nhaA.
- H+ [periplasm] + Sodium [cytosol] → H+ [cytosol] + Sodium [periplasm]. Sodium transport out via proton antiport (cytoplasm to periplasm), encoded by cmr or chaA.
- Ammonium [periplasm] ⇌ Ammonium [cytosol]. Ammonia reversible transport (periplasm), encoded by amtB (can also be spontaneous).
- O2 [periplasm] ⇌ O2 [cytosol]. O2 transport via diffusion (periplasm), spontaneous (no gene).
- H+ [periplasm] + Phosphate [periplasm] ⇌ H+ [cytosol] + Phosphate [cytosol]. Phosphate reversible transport via symport (periplasm), encoded by pitA or ECSP_3966.
- ATP [cytosol] + H2O [cytosol] + Phosphate [periplasm] → ADP [cytosol] + H+ [cytosol] + 2 Phosphate [cytosol]. Phosphate transport via ABC system (uptake, periplasm) (EC 3.6.3.27), encoded by pstA and pstB and pstC and pstS.
- Nitric oxide [periplasm] ⇌ Nitric oxide [cytosol]. NO transport (diffusion), spontaneous (no gene).
- H+ [periplasm] + Selenite [periplasm] → H+ [cytosol] + Selenite [cytosol]. Selenite transport via proton symport (periplasm), encoded by cysA and cysP and cysU and cysW.
- 4 Reduced glutathione + 2 H+ + Selenite → Selenodiglutathione + Oxidized glutathione + 3 H2O in the cytosol. Selenate glutathione reductase, no gene assigned.
- Selenodiglutathione + H+ + NADPH → Glutathiolselenolate + Reduced glutathione + NADP+ in the cytosol. Selenate glutathione reductase II, no gene assigned.
- Glutathiolselenolate + NADPH → Reduced glutathione + NADP+ + Selenide in the cytosol. Selenate glutathione reductase III, no gene assigned.
- Arsenate + 2 Reduced glutathione → Arsenite + Oxidized glutathione + H2O in the cytosol. Arsenate reductase (EC 1.20.4.1), encoded by arsC and grxB.
- Sulfur dioxide [periplasm] ⇌ Sulfur dioxide [cytosol]. SO2 transport via diffusion (periplasm), spontaneous (no gene).
- H+ [periplasm] + Sulfate [periplasm] → H+ [cytosol] + Sulfate [cytosol]. Sulfate transport in via proton symport (periplasm to cytoplasm), encoded by ychM.
- 2 H+ [periplasm] + Selenate [periplasm] → 2 H+ [cytosol] + Selenate [cytosol]. Selenate transport via proton symport (periplasm), encoded by cysA and cysP and cysU and cysW.
- ATP [cytosol] + H2O [cytosol] + Sulfate [periplasm] → ADP [cytosol] + H+ [cytosol] + Phosphate [cytosol] + Sulfate [cytosol]. Sulfate transport via ABC system (periplasm) (EC 3.6.3.25), encoded by (cysA and cysP and cysU and cysW) or (modA and modB and modC) or (cysA and cysU and cysW and sbp).
- ATP [cytosol] + H2O [cytosol] + Thiosulfate [periplasm] → ADP [cytosol] + H+ [cytosol] + Phosphate [cytosol] + Thiosulfate [cytosol]. Thiosulfate transport via ABC system (periplasm) (EC 3.6.3.25), encoded by (cysA and cysP and cysU and cysW) or (cysA and cysU and cysW and sbp).
- ATP [cytosol] + H2O [cytosol] + Tungstate [periplasm] → ADP [cytosol] + H+ [cytosol] + Phosphate [cytosol] + Tungstate [cytosol]. Tungstate transport via ABC system (periplasm) (EC 3.6.3.55), encoded by modA and modB and modC.
- ATP [cytosol] + H2O [cytosol] + Salmochelin-S4-Fe-III [periplasm] → ADP [cytosol] + H+ [cytosol] + Phosphate [cytosol] + Salmochelin-S4-Fe-III [cytosol]. Salmochelin S4 Fe III transport via ABC system periplasm, encoded by fepB and fepC and fepD and fepG.
- Iron (Fe3+) + Salmochelin-S4 → Salmochelin-S4-Fe-III in the extracellular space. Salmochelin S4 Fe III binding spontaneous, spontaneous (no gene).
- Iron (Fe3+) + Salmochelin-S2 → Salmochelin-S2-Fe-III in the extracellular space. Salmochelin s2 Fe III sequestration, spontaneous (no gene).
- ATP [cytosol] + H2O [cytosol] + Salmochelin-S2-Fe-III [periplasm] → ADP [cytosol] + H+ [cytosol] + Phosphate [cytosol] + Salmochelin-S2-Fe-III [cytosol]. Salmochelin s2 Fe III transport via ABC system periplasm, encoded by fepB and fepC and fepD and fepG.
- Cadmium [periplasm] → Cadmium [cytosol]. Cadmium (+2) transport in via permease (no H+), encoded by zupT.
- ATP [cytosol] + Cadmium [cytosol] + H2O [cytosol] → ADP [cytosol] + Cadmium [periplasm] + H+ [cytosol] + Phosphate [cytosol]. Cadmium (Cd+2) ABC transporter (periplasm) (EC 3.6.3.46, 3.6.3.3), encoded by zntA.
- Cadmium [cytosol] + H+ [periplasm] → Cadmium [periplasm] + H+ [cytosol]. Cadmium (Cd+2) transport out via proton antiport (periplasm), encoded by fieF or zitB.
- Co2+ [periplasm] → Co2+ [cytosol]. Cobalt transport in via permease (no H+), encoded by zupT or corA.
- ATP [cytosol] + Co2+ [cytosol] + H2O [cytosol] → ADP [cytosol] + Co2+ [periplasm] + H+ [cytosol] + Phosphate [cytosol]. Cobalt (Co+2) ABC transporter (periplasm), encoded by zntA.
- Co2+ [cytosol] + H+ [periplasm] → Co2+ [periplasm] + H+ [cytosol]. Cobalt (Co+2) transport out via proton antiport (periplasm), encoded by zitB or fieF.
- ATP [cytosol] + H2O [cytosol] + Potassium [periplasm] → ADP [cytosol] + H+ [cytosol] + Potassium [cytosol] + Phosphate [cytosol]. Potassium ABC transporter (periplasm) (EC 3.6.3.10, 3.6.3.12), encoded by kdpA and kdpB and kdpC.
- H+ [periplasm] + Potassium [cytosol] → H+ [cytosol] + Potassium [periplasm]. Potassium transport out via proton antiport (periplasm), encoded by chaA or cmr or kefB or kefC.
- H+ [periplasm] + Potassium [periplasm] → H+ [cytosol] + Potassium [cytosol]. Potassium transport in via proton symport (periplasm), encoded by (sapD and trkA and trkH) or kch or trkD.
- H+ [periplasm] + Manganese [cytosol] → H+ [cytosol] + Manganese [periplasm]. Manganese (Mn+2) transport out via proton antiport (periplasm), encoded by fieF or zitB.
- Manganese [periplasm] → Manganese [cytosol]. Manganese transport in via permease (no H+), encoded by zupT.
- ATP [cytosol] + H2O [cytosol] + Nickel [periplasm] → ADP [cytosol] + H+ [cytosol] + Nickel [cytosol] + Phosphate [cytosol]. Nickel transport via ABC system (uptake, periplasm) (EC 3.6.3.24), encoded by (nikA and nikB and nikC and nikD and nikE) or mgtA.
- ATP [cytosol] + H2O [cytosol] + Nickel [cytosol] → ADP [cytosol] + H+ [cytosol] + Nickel [periplasm] + Phosphate [cytosol]. Nickle (Ni+2) ABC transporter (periplasm) (EC 3.6.3.24), encoded by zntA.
- Nickel [periplasm] → Nickel [cytosol]. Nickel (+2) transport in via permease (no H+), encoded by corA.
- H+ [periplasm] + Nickel [cytosol] → H+ [cytosol] + Nickel [periplasm]. Nickle (Ni+2) transport out via proton antiport (periplasm), encoded by fieF or zitB.
- H+ [periplasm] + Nitrite [periplasm] ⇌ H+ [cytosol] + Nitrite [cytosol]. Nitrite transport in via proton symport, reversible (periplasm), encoded by nirC or narK.
- Nitrite [cytosol] + Nitrate [periplasm] → Nitrite [periplasm] + Nitrate [cytosol]. Nitrate transport in via nitrite antiport (periplasm), encoded by narK.
- ATP [cytosol] + H2O [cytosol] + Zinc [cytosol] → ADP [cytosol] + H+ [cytosol] + Phosphate [cytosol] + Zinc [periplasm]. Zinc (Zn+2) ABC transporter, efflux (periplasm) (EC 3.6.3.5), encoded by zntA.
- Zinc [periplasm] → Zinc [cytosol]. Zinc transport in via permease (no H+), encoded by zupT.
- H+ [periplasm] + Zinc [cytosol] → H+ [cytosol] + Zinc [periplasm]. Zinc (Zn+2) transport out via proton antiport (periplasm), encoded by fieF or zitB.
- ATP [cytosol] + H2O [cytosol] + Zinc [periplasm] → ADP [cytosol] + H+ [cytosol] + Phosphate [cytosol] + Zinc [cytosol]. Zinc (Zn+2) transport via ABC system (periplasm) (EC 3.6.3.5), encoded by znuA and znuB and znuC.